MNXR207129: reaction in the MetaNetX namespace

Reaction: CO2 + acyl carrier protein + 3-Oxodecanoyl-ACP = Octanoyl-ACP + Malonyl-[acyl-carrier protein]
Not balanced or not checked.

The same reaction in each source database:
- VMH r0766: h + Malonyl-[acyl-carrier protein] + Octanoyl-ACP => Carbon dioxide + acyl carrier protein + 3-Oxodecanoyl-ACP
